Reaction: gentamicin A2e [side 1] + H(+) [side 2] + ADP [side 2] + phosphate [side 2] = gentamicin A2e [side 2] + ATP [side 2] + H2O [side 2]
Mass and charge balanced. Transport between compartments.

The same reaction in each source database:
- ModelSEED: H2O [inside] + ATP [inside] + gentamicin A2e [inside] = ADP [inside] + Phosphate [inside] + H+ [inside] + gentamicin A2e [outside]

Names: xenobiotic-transporting ATPase; 3.6.3.44-RXN.ce.metaexp.CPD-14208_CPD-14208; ATP phosphohydrolase (steroid-exporting); ATP phosphohydrolase (xenobiotic-exporting); MDR protein; P-glycoprotein; PDR protein; multidrug-resistance protein; pleiotropic-drug-resistance protein; steroid-transporting ATPase
EC numbers: 3.6.3.44 (Transferred entry: 7.6.2.2)
Source identifiers: ModelSEED rxn18824
MetaNetX MNXR175126
